A drug

Properties:
Type: Peptide Monoclonal antibody
Sequence: (Heavy chain) QVQLQESGPG LVKPSQTLSL TCTVSGYSIS SDFAWNWIRQ PPGKGLEWMG YISYSGNTRY QPSLKSRITI SRDTSKNQFF LKLNSVTAAD TATYYCVTAG RGFPYWGQGT LVTVSSASTK GPSVFPLAPS SKSTSGGTAA LGCLVKDYFP EPVTVSWNSG ALTSGVHTFP AVLQSSGLYS LSSVVTVPSS SLGTQTYICN VNHKPSNTKV DKKVEPKSCD KTHTCPPCPA PELLGGPSVF LFPPKPKDTL MISRTPEVTC VVVDVSHEDP EVKFNWYVDG VEVHNAKTKP REEQYNSTYR VVSVLTVLHQ DWLNGKEYKC KVSNKALPAP IEKTISKAKG QPREPQVYTL PPSRDELTKN QVSLTCLVKG FYPSDIAVEW ESNGQPENNY KTTPPVLDSD GSFFLYSKLT VDKSRWQQGN VFSCSVMHEA LHNHYTQKSL SLSPGK (Light chain) DIQMTQSPSS MSVSVGDRVT ITCHSSQDIN SNIGWLQQKP GKSFKGLIYH GTNLDDGVPS RFSGSGSGTD YTLTISSLQP EDFATYYCVQ YAQFPWTFGG GTKLEIKRTV AAPSVFIFPP SDEQLKSGTA SVVCLLNNFY PREAKVQWKV DNALQSGNSQ ESVTEQDSKD STYSLSSTLT LSKADYEKHK VYACEVTHQG LSSPVTKSFN RGEC (Disulfide bridge: H22-H96, H143-H199, H219-L-214, H225-H'225, H228-H'228, H260-H320, H366-H424, H'22-H'96, H'143-H'199, H'219-L'214, H'260-H'320, H'366-H'424, L23-L88, L134-L194, L'23-L'88, L'134-L'194)

Efficacy:
Antineoplastic

The drug described above: Depatuxizumab (USAN/INN)
KEGG drug D11018

Cross-references:
CAS: 1471999-69-5
PubChem: 348350490
